# PECAM1
Organism: Homo sapiens
Protein name: Platelet endothelial cell adhesion molecule

Receptors in cell-cell communication lists:
1. CD38 (ADP-ribosyl cyclase/cyclic ADP-ribose hydrolase 1): listed by Baccin 2019 (via LIANA), CellChatDB v2, CellPhoneDB v5, Cellinker (via LIANA), ConnectomeDB2025, ICELLNET v2, LIANA consensus, LRdb, NicheNet v2, connectomeDB2020; PECAM2 signalling; cell-cell contact; receptor-receptor; Cell adhesion; plasma membrane ligand; PMID 26407101, 9551996
2. PECAM1 (Platelet endothelial cell adhesion molecule): listed by CellChatDB v2, ConnectomeDB2025, NicheNet v1, NicheNet v2; PECAM1 signalling; cell-cell contact; KEGG: hsa04514; PMID 8702505
3. CD177 (CD177 antigen): listed by CellChatDB v2, ConnectomeDB2025, ICELLNET v2; most lists have ligand and receptor the other way round; PECAM1 signalling; cell-cell contact; Cell adhesion; PMID 17580308
4. ITGAV (Integrin alpha-V): listed by ConnectomeDB2025, NicheNet v1, NicheNet v2; inferred from the human pair; predicted; PMID 7542249
5. ITGB3 (Integrin beta-3): listed by ConnectomeDB2025, NicheNet v1, NicheNet v2; inferred from the human pair; predicted; PMID 7542249
6. EFNB2 (Ephrin-B2): listed by Baccin 2019 (via LIANA), OmniPath ligrecextra; most lists have ligand and receptor the other way round; PMID 16357318
7. ACKR3 (Atypical chemokine receptor 3): listed by NicheNet v1; predicted
8. CXCR4 (C-X-C chemokine receptor type 4): listed by NicheNet v1; predicted
9. GPC1 (Glypican-1): listed by NicheNet v1; predicted
10. ITGA5 (Integrin alpha-5): listed by NicheNet v1; predicted
11. ITGAV+ITGB3: listed by Baccin 2019 (via LIANA)
12. SDC1 (Syndecan-1): listed by NicheNet v1; predicted
13. SDC4 (Syndecan-4): listed by NicheNet v1; predicted